A lipid-related gene of Mus musculus (LIPID MAPS Proteome Database).

EC Number: 3.1.4.54
Catalytic Activity: An N-acylphosphatidylethanolamine + H(2)O = an N-acylethanolamine + a 1,2-diacylglycerol 3-phosphate.
Cofactor: Name=Zn(2+); Xref=ChEBI:CHEBI:29105; Evidence={ECO:0000250}; Note=Binds 1 or 2 zinc ions per subunit. {ECO:0000250};
Enzyme Regulation: Activity is stimulated by divalent cations. {ECO:0000250}.
Function: Hydrolyzes N-acyl-phosphatidylethanolamines (NAPEs) to produce N-acylethanolamines (NAEs) and phosphatidic acid. Responsible for the generation of anandamide (N- arachidonoylethanolamine), the ligand of cannabinoid and vanilloid receptors. {ECO:0000269 PubMed:14634025}.
Similarity: Belongs to the NAPE-PLD family. {ECO:0000305}.
Subcellular Location: Membrane {ECO:0000250}.
Subunit: Monomer. {ECO:0000250}.
Tissue Specificity: Widely expressed. Highest expression in brain, kidney and testis (at protein level). {ECO:0000269 PubMed:14634025}.
KEGG pathways: Retrograde endocannabinoid signaling
Reactome pathways: Retinoid cycle disease events; The canonical retinoid cycle in rods (twilight vision)
GO function: N-acylphosphatidylethanolamine-specific phospholipase D activity (IEA); zinc ion binding (IEA)
GO process: phospholipid catabolic process (IEA)
GO component: extracellular vesicular exosome (IEA); membrane (IEA)
Domains: Beta-lactamase-like; N-acyl-phosphatidylethanolamine-hydrolysing phospholipase D

The entry described above is Napepld, N-acyl phosphatidylethanolamine phospholipase D (Mus musculus).